NRF2 in Mycobacterial Infection
The Role of NRF2 in Mycobacterial Infection. Masashi Matsuyama, et al. Antioxidants (Basel). 2021 Dec;10(12):1861. PMC8699052, F2

Putative schematic diagram of the role of NRF2 in NTM infection.Mycobacterium avium (M. avium) infection induces ROS and activates NRF2, which induces HO-1 and NRAMP1 and promotes granuloma formation and P-L fusion. NRAMP1 is also induced by IFN-γ/STAT1 signaling pathway during mycobacterial infection []. ROS not only kills M. avium directly, but also induces apoptosis of infected cells. On the other hand, M. avium has a way to counteract ROS. NRF2 is activated by NAC and SFN. It has also been reported that aging suppresses the function of NRF2. Abbreviations: ROS, reactive oxygen species; NRF2, nuclear erythroid 2 p45-related factor; NRAMP1, natural resistance-associated macrophage protein 1; P-L fusion, phagolysosome fusion; HO-1, heme oxygenase 1; SFN, sulforaphane; NAC, N-acetyl cysteine; ASK1, apoptosis signal-regulating kinase 1; JNK, c-Jun N-terminal kinase; ER, endoplasmic reticulum; TLR, Toll-like receptor; MCP-1, monocyte chemotactic protein-1; CCR2, chemokine receptor 2, IFN-γ, interferon-gamma; STAT1, signal transducers and activators of transcription.

Possible Homo sapiens genes, matched automatically to the figure's text: SFN, STAT1, CCR2
